MNXR157627: Galactolipid galactosyltransferase(20:5(5Z,8Z,11Z,14Z,17Z)/16:0)

Reaction: 1,2-Diacyl-sn-glycerol(20:5(5Z,8Z,11Z,14Z,17Z)/16:2(9Z,12Z)) (MNXM1091565) + Digalactosyl-diacylglycerol(20:5(5Z,8Z,11Z,14Z,17Z)/16:0) (MNXM1092844) = 1,2-Diacyl-3-O-galactosyl-sn-glycerol(20:5(5Z,8Z,11Z,14Z,17Z)/16:0) (MNXM1093377) + 1,2-Diacyl-3-O-galactosyl-sn-glycerol(20:5(5Z,8Z,11Z,14Z,17Z)/16:2(9Z,12Z)) (MNXM1093379)
Not balanced or not checked.
Compounds:
- 1,2-Diacyl-sn-glycerol(20:5(5Z,8Z,11Z,14Z,17Z)/16:2(9Z,12Z)) (MNXM1091565; biggM:12dgr205n3162n4)
- Digalactosyl-diacylglycerol(20:5(5Z,8Z,11Z,14Z,17Z)/16:0) (MNXM1092844; biggM:dgdg205n3160)
- 1,2-Diacyl-3-O-galactosyl-sn-glycerol(20:5(5Z,8Z,11Z,14Z,17Z)/16:0) (MNXM1093377; biggM:mgdg205n3160)
- 1,2-Diacyl-3-O-galactosyl-sn-glycerol(20:5(5Z,8Z,11Z,14Z,17Z)/16:2(9Z,12Z)) (MNXM1093379; biggM:mgdg205n3162n4)

The same reaction in each source database:
- BiGG GGGT_EPA_PALM_12_h (Galactolipid galactosyltransferase(20:5(5Z,8Z,11Z,14Z,17Z)/16:0)): Digalactosyl-diacylglycerol(20:5(5Z,8Z,11Z,14Z,17Z)/16:0) + 1,2-Diacyl-sn-glycerol(20:5(5Z,8Z,11Z,14Z,17Z)/16:2(9Z,12Z)) = 1,2-Diacyl-3-O-galactosyl-sn-glycerol(20:5(5Z,8Z,11Z,14Z,17Z)/16:0) + 1,2-Diacyl-3-O-galactosyl-sn-glycerol(20:5(5Z,8Z,11Z,14Z,17Z)/16:2(9Z,12Z))
